Relations of Homo sapiens KCNK16 in Comparative Toxicogenomics Database, through Pathway Commons
Gene-to-gene relations here were derived automatically, often by joining two papers through a shared chemical. They need not mean that one gene acts on the other.

KCNK16 is affected by CGP 52608 [PMID 28238834]; Lactic Acid [PMID 30851411]; Resveratrol [PMID 23557933]; aflatoxin B1 [PMID 27153756, 30157460]; benzo[a]pyrene [PMID 27901495]; bisphenol A [PMID 31601247]; fulvestrant [PMID 31601247].
KCNK16 is in a complex with RORA.